MNXR142520: Succinate dehydrogenase [ubiquinone] cytochrome b subunit, mitochondrial

Reaction: FADH2 + ubiquinone-9 = FAD + ubiquinol-6
Not balanced or not checked.
Compounds:
- FADH2 (MNXM1105762; chebi:58307), C27H33N9O15P2, charge -2, SMILES CC1=CC2=C(C=C1C)N(C[C@H](O)[C@H](O)[C@H](O)COP(=O)([O-])OP(=O)([O-])OC[C@H]1O[C@@H](N3C=NC4=C3N=CN=C4N)[C@H](O)[C@@H]1O)C1=C(N2)C(=O)NC(=O)N1
- ubiquinone-9 (MNXM1363635; chebi:18160), C54H82O4, charge 0, SMILES COC1=C(OC)C(=O)C(C/C=C(\C)CC/C=C(\C)CC/C=C(\C)CC/C=C(\C)CC/C=C(\C)CC/C=C(\C)CC/C=C(\C)CC/C=C(\C)CCC=C(C)C)=C(C)C1=O
- FAD (MNXM1364149; chebi:57692), C27H33N9O15P2, charge 0, SMILES CC1=CC2=C(C=C1C)N(C[C@H](O)[C@H](O)[C@H](O)COP(=O)(O)OP(=O)(O)OC[C@H]1O[C@@H](N3C=NC4=C3N=CN=C4N)[C@H](O)[C@@H]1O)C1=NC(=O)NC(=O)C1=N2
- ubiquinol-6 (MNXM5319; chebi:52970), C39H60O4, charge 0, SMILES COC1=C(O)C(C)=C(C/C=C(\C)CC/C=C(\C)CC/C=C(\C)CC/C=C(\C)CC/C=C(\C)CCC=C(C)C)C(O)=C1OC

The same reaction in each source database:
- ModelSEED rxn13083 (Succinate dehydrogenase [ubiquinone] cytochrome b subunit, mitochondrial; SDH3_2; Succinate dehydrogenase [ubiquinone] cytochrome b subunit): FADH2 + Ubiquinone-9 = FAD + Ubiquinol-6
